# GIP
Organism: Homo sapiens
Identifier: P09681
Protein name: Gastric inhibitory polypeptide

Regulation collected from pathway and interaction resources:
- Signalling regulators without a cited paper, each inhibits GIP: DPP4, VIP [Wang]
- Signalling regulators without a cited paper, each activates GIP: PDX1 [Wang]
- GATA4 (Transcription factor GATA-4) induces transcription of GIP [ExTRI, NTNU.Curated; PMID 12686473, 15486225, 18343025]
- LEF1 (Lymphoid enhancer-binding factor 1) induces transcription of GIP [ExTRI, NTNU.Curated; PMID 19582394]
- PAX6 (Paired box protein Pax-6) induces transcription of GIP [ExTRI, Pavlidis2021; PMID 18593849]
- TCF7L2 (Transcription factor 7-like 2) induces transcription of GIP [ExTRI, NTNU.Curated; PMID 19582394]
- Binding partners, no direction known: SGTA [HuRI, IntAct; PMID 25416956, 32296183]

Intercellular roles and location: ecm, extracellular, intracellular, ligand, secreted
SIGNOR pathways: GLP-1 and GIP receptor signaling in PDAC